Organism: Sus scrofa
Source: miRTarBase
Content: experimentally tested microRNA to target interactions; genes are those of the organism named

Repressed targets with strong evidence (2):
- GNMT (glycine N-methyltransferase): Luciferase reporter assay, qRT-PCR, Western blot; PMID 27648945
- HMGCR (3-hydroxy-3-methylglutaryl-CoA reductase): Luciferase reporter assay, qRT-PCR, Western blot; PMID 27648945

microRNA: ssc-miR-181d-5p
